Organism: Homo sapiens

Regulation collected from pathway and interaction resources:
AR (Androgen receptor) regulates transcription of [this gene product] [HTRIdb; PMID 20610535]
FOXP3 (Forkhead box protein P3) regulates transcription of [this gene product] [HTRIdb; PMID 20554955]
Binding partners, no direction known: TERT [BioGRID, HPRD; PMID 12699629, 22011238]; UPF1 [BioGRID, HINT; PMID 39331656, 38709891]

Intercellular roles and location: intracellular

Target: SMG6
Identifier: Q86US8
Protein name: Telomerase-binding protein EST1A